Map3k11: innate immunity interactions
Curated in InnateDB. Organism: Mus musculus.

- Map3k11 interacts with Traf2 (physical association). coimmunoprecipitation, fibroblast, embryonic fibroblast cell line, PMID 19918265